CNGA3 (Homo sapiens): relations recorded in Comparative Toxicogenomics Database

CNGA3 is affected by 17beta-estradiol [PMID 31614463]; Aflatoxin B2 alpha [PMID 30157460]; Arsenic [PMID 25304211]; acrylamide [PMID 32763439]; aflatoxin B1 [PMID 30157460]; benzo[a]pyrene [PMID 22316170, 27901495]; bisphenol A [PMID 31601247]; paracetamol [PMID 26690555]; valproic acid [PMID 23179753, 27188386].